RasGRP activator 1
Type: synthetic organic

Targets:
protein kinase C alpha [PRKCA] (activator, binding; pKi 7.8; human; PMID 24794745)
protein kinase C epsilon [PRKCE] (activator, binding; pKi 7.7; human; PMID 24794745)
RAS guanyl releasing protein 1 [RASGRP1] (activator, binding; pKi 9.6; human; PMID 24794745)